Regulon: MetR regulon
Organism: Colwellia psychrerythraea 34H
Source: RegPrecise 3
Regulator type: Transcription factor
Size: 2 genes in 2 operons
Method: comparative genomics reconstruction; positions are relative to the first gene's start codon
Biological process: Methionine biosynthesis
Effector: Homocysteine
Regulator family: LysR
Regulator locus tag: CPS_4359
Regulog: MetR - Alteromonadales

Regulated operons:
- metR. Site: GTTGAAATAAATTAATT at -17 (score 4.5). Genes: metR (CPS_4359): Homocysteine-responsive transcriptional regulator of methionine metabolism, LysR family.
- glyA. Site: AGTGAAAAAAATTCATG at -346 (score 5). Genes: glyA (CPS_4031): Serine hydroxymethyltransferase (EC 2.1.2.1).
